MNXR176537: diacylglycerol kinase (CTP dependent)

Reaction: CDP + L-PHOSPHATIDATE + H(+) = CTP + DIACYLGLYCEROL
Mass and charge balanced.
Compounds:
- CDP (MNXM1102191; chebi:58069), C9H12N3O11P2, charge -3, SMILES NC1=NC(=O)N([C@@H]2O[C@H](COP(=O)([O-])OP(=O)([O-])[O-])[C@@H](O)[C@H]2O)C=C1
- L-PHOSPHATIDATE (MNXM1107832; seedM:cpd27368), C5H5O8P*2, charge -2, SMILES [*]C(=O)OC[C@H](COP(=O)([O-])[O-])OC([*])=O
- H(+) (MNXM1; mnx:PROTON), H, charge 1, SMILES [H+]
- CTP (MNXM1103718; chebi:37563), C9H12N3O14P3, charge -4, SMILES NC1=NC(=O)N([C@@H]2O[C@H](COP(=O)([O-])OP(=O)([O-])OP(=O)([O-])[O-])[C@@H](O)[C@H]2O)C=C1
- DIACYLGLYCEROL (MNXM1108365; seedM:cpd26855), C5H6O5*2, charge 0, SMILES [*]C(=O)OCC(CO)OC([*])=O
EC numbers: 2.7.1.174 (diacylglycerol kinase (CTP))

The same reaction in each source database:
- ModelSEED rxn23276 (diacylglycerol kinase (CTP dependent); RXN-12959.c): CTP + DIACYLGLYCEROL = H+ + CDP + L-PHOSPHATIDATE
